EC 3.1.1.23: acylglycerol lipase (BRENDA) (part 1 of 6)
Reaction: CnHmCO-C3O3H7 + H2O = CnHmCO2H + glycerol
Class: Hydrolases > Acting on ester bonds > Carboxylic-ester hydrolases
Synonyms: lipase, monoacylglycerol lipase, monoglyceride lipase, monoglyceride hydrolase, fatty acyl monoester lipase, monoacylglycerol hydrolase, monoglyceridyllipase, monoglyceridase, MGL, glycerol-monoester acylhydrolase, PLP1, PLP2, LipB, lipozyme IM, MGLP, MAGL, MGL-like activity, monoglyceride lipase-like activity, MAGL-cy, MAGL-m, MAG lipase, Rv0183 protein, HMGL, monoglycerid lipase, lipase G, MGH, Yju3p, MAG hydrolase, MSMEG_0220, patatin-like protein 6, PLP6, MAGL6, patatin-like protein 8, PLP8, MAGL8, patatin-like protein 16, PLP16, MAGL16, MGLL, AtMAGL, AtMAGL1, patatin-like protein 1, AtMAGL2, patatin-like protein 2, AtMAGL3, patatin-like protein 3, PLP3, AtMAGL4, patatin-like protein 4, PLP4, AtMAGL5, patatin-like protein 5, PLP5, AtMAGL6, AtMAGL7, patatin-like protein 7, PLP7, AtMAGL8, AtMAGL9, patatin-like protein 9, PLP9, AtMAGL10, AtMAGL11, AtMAGL14, AtMAGL15, AtMAGL16, mtbMGL, MGL Rv0183, Rv0183, LH57_01015
BRENDA pathways: lipid metabolism
KEGG pathways: Biosynthesis of unsaturated fatty acids; Fatty acid elongation; Glycerolipid metabolism; Glycerophospholipid metabolism
MetaCyc pathways: bacterial bioluminescence; cutin biosynthesis; monoacylglycerol metabolism (yeast); sporopollenin precursors biosynthesis; stearate biosynthesis I (animals); stearate biosynthesis III (fungi); suberin monomers biosynthesis; triacylglycerol degradation

Karlsson, M.; Contreras, J.A.; Hellman, U.; Tornqvist, H.; Holm, C. cDNA cloning, tissue distribution, and identification of the catalytic triad of monoglyceride lipase (1997), J. Biol. Chem., 272, 27218-27223.
Organisms: Mus musculus, Rattus norvegicus
Natural substrates and products: catalyzes the last step in the hydrolysis of stored triglycerides in the adipocytes [Mus musculus]
Source tissue: adipocyte [Mus musculus, Rattus norvegicus]; adrenal gland [Rattus norvegicus]; brain [Rattus norvegicus]; heart [Rattus norvegicus]; kidney [Rattus norvegicus]; liver [Rattus norvegicus]; lung [Rattus norvegicus]; ovary [Rattus norvegicus]; skeletal muscle [Rattus norvegicus]; spleen [Rattus norvegicus]; testis [Rattus norvegicus]
Subunits: x * 33218, calculation from nucleotide sequence [Mus musculus]
Molecular weight: 33218 Da (x * 33218, calculation from nucleotide sequence) [Mus musculus]
Cloning: expression in COS cells [Mus musculus]
Names used: MGL [Mus musculus]

Rindlisbacher, B.; Reist, M.; Zahler, P. Diacylglycerol breakdown in plasma membranes of bovine chromaffin cells is a two-step mechanism mediated by diacylglycerol lipase and a monoacylglycerol lipase (1987), Biochim. Biophys. Acta, 905, 349-357.
Organisms: Bos taurus
Substrates and products: sn-2-arachidonoylglycerol + H2O -> arachidonic acid + glycerol; sn-2-palmitoylglycerol + H2O -> palmitic acid + glycerol
Inhibitors (-): p-bromophenacyl bromide (partial inhibition)
Source tissue: adrenal gland (adrenal chromaffin cells)
pH stability: 4 (irreversible inactivation)

Fredrikson, G.; Tornqvist, H.; Belfrage, P. Hormone-sensitive lipase and monoacylglycerol lipase are both required for complete degradation of adipocyte triacylglycerol (1986), Biochim. Biophys. Acta, 876, 288-293.
Organisms: Rattus norvegicus
Natural substrates and products: monoacylglycerol lipase is required in the final hydrolysis of 2-monoacylglycerols produced by hormone-sensitive lipase
Source tissue: adipose tissue

Errasfa, M. Characterization of several phospholipase activities and diacylglycerol/2-monoacylglycerol lipases in rat alveolar macrophages (1991), Biochim. Biophys. Acta, 1085, 201-208.
Organisms: Rattus norvegicus
Source tissue: alveolar macrophage

Keough, D.T.; de Jersey, J.; Zerner, B. The relationship between the carboxylesterase and monoacylglycerol lipase activities of chicken liver microsomes (1985), Biochim. Biophys. Acta, 829, 164-172.
Organisms: Gallus gallus
Substrates and products: monooleoylglycerol + H2O -> oleic acid + glycerol
Inhibitors (-): Diethyl p-nitrophenyl phosphate
Localisation: microsome
Source tissue: liver
Names used: glycerol-monoester acylhydrolase

Farooqui, A.A.; Taylor, W.A.; Horrocks, L.A. Separation of bovine brain mono- and diacylglycerol lipases by Heparin Sepharose affinity chromatography (1984), Biochem. Biophys. Res. Commun., 122, 1241-1246.
Organisms: Bos taurus
Source tissue: brain
Purification: separation of bovine brain monoacylglycerol lipase and diacylglycerol lipase by heparin Sepharose affinity chromatography

Somma-Delpero, C.; Valette, A.; Lepetit-Thevenin, J.; Nobili, O.; Boyer, J.; Verine, A. Purification and properties of a monoacylglycerol lipase in human erythrocytes (1995), Biochem. J., 312, 519-525.
Organisms: Homo sapiens
Substrates and products: 1-palmitoyl-2-lysophosphatidylcholine + H2O -> palmitic acid + glycerophosphorylcholine; 2-monoolein + H2O -> ?; ethyl oleate + H2O -> oleic acid + ethanol; monooleoylglycerol + H2O -> oleic acid + glycerol (preferred substrate)
Inhibitors (-): apolipoprotein A-1; Diethyl p-nitrophenyl phosphate; diisopropyl fluorophosphate; NaCl (1 M, 63% loss of activity); NaF; PMSF; SDS
KM: 0.27 mM for 1(3)-monooleoylglycerol; 0.47 mM for ethyl oleate; 0.49 mM for sn-2-monooleoylglycerol
Source tissue: erythrocyte; pancreatic islet
Subunits: monomer (1 * 70000, SDS-PAGE)
Molecular weight: 68000 Da (gel filtration); 70000 Da (1 * 70000, SDS-PAGE)
pH optimum: 7.5
Thermal stability: 45 °C (15 min, more than 60% loss of activity); 55 °C (15 min, complete inactivation)
Storage: 4°C, 8 mM CHAPS, 5-7% loss of activity per day

Konrad, R.J.; Major, C.D.; Wolf, B.A. Diacylglycerol hydrolysis to arachidonic acid is necessary for insulin secretion from isolated pancreatic islets: sequential actions of diacylglycerol and monoacylglycerol lipases (1994), Biochemistry, 33, 13284-13294.
Organisms: Rattus norvegicus
Substrates and products: sn-2-arachidonoylglycerol + H2O -> arachidonic acid + glycerol
Localisation: plasma membrane (of beta cells)

Sakurada, T.; Noma, A. Subcellular localization and some properties of monoacylglycerol lipase in rat adipocytes (1981), J. Biochem., 90, 1413-1419.
Organisms: Rattus norvegicus
Substrates and products: 1(3)-monooleoylglycerol + H2O -> oleic acid + glycerol; 2-monooleoylglycerol + H2O -> oleic acid + glycerol
Activators (+): EDTA (activates); EGTA (activates)
Inhibitors (-): Ca2+; diisopropyl fluorophosphate; dithiothreitol; Mg2+; NaCl; NaF; NEM; PCMB; Protamine sulfate; sodium cholate
Localisation: cytosol; plasma membrane
Source tissue: adipocyte
pH optimum: 7-9
pH range: 5-9.5 (pH 5.0: about 55% of maximal activity, pH 9.5: about 85% of maximal activity, enzyme from cytosol); 6-9.5 (pH 6.0: about 45% of maximal activity, pH 9.5: about 65% of maximal activity, enzyme from plasma membrane)
Storage: -20°C, 20% glycerol, 2 weeks, 25% loss of activity of the plasma membrane enzyme, no loss of activity of the cytosolic enzyme

Khoo, J.C.; Steinberg, D. Hormone-sensitive lipase from chicken adipose tissue including the separation and purification of monoglyceride lipase (1981), Methods Enzymol., 71, 627-636.
Organisms: Gallus gallus
Source tissue: adipose tissue
Subunits: x * 45000, SDS-PAGE
Molecular weight: 45000 Da (x * 45000, SDS-PAGE)

Tornqvist, H.; Belfrage, P. Monoacylglycerol lipase from rat adipose tissue (1981), Methods Enzymol., 71, 647-652.
Organisms: Rattus norvegicus
Substrates and products: 1(3)-monooleoylglycerol + H2O -> oleic acid + glycerol; 2-monooleoylglycerol + H2O -> oleic acid + glycerol; monooleoylglycerol + H2O -> oleic acid + glycerol; no activity against long-chain diacylglycerols and triacylglycerols, cholesterol ester, or lysophosphatidylcholine
Inhibitors (-): diisopropyl fluorophosphate; HgCl2 (HgCl2); PCMB
Specific activity: 350 µmol/min/mg
Source tissue: adipose tissue
Subunits: x * 32900, SDS-PAGE
Molecular weight: 32900 Da (x * 32900, SDS-PAGE)
Thermal stability: 4 °C (half-life: 9 days); 21 °C (half-life: 36 h); 37 °C (half-life: 9 h)
Storage: -70°C, 20 mM Tris-HCl or phosphate buffer, pH 7.0, 1 mM dithiothreitol, 1 mM EDTA, 0.2% C13E12, stable for several months; 4°C, 20 mM Tris-HCl or phosphate buffer, pH 7.0, 1 mM dithiothreitol, 1 mM EDTA, 0.2% C13E12, half-life: 9 days

De Jong, B.J.P.; Kalkman, C.; Hulsmann, W.C. Partial purification and properties of monoacylglycerol lipase and two esterases from isolated rat small intestinal epithelial cells (1978), Biochim. Biophys. Acta, 530, 56-66.
Organisms: Rattus norvegicus
Substrates and products: 1-monopalmitoylglycerol + H2O -> palmitic acid + glycerol; 2-monopalmitoylglycerol + H2O -> palmitic acid + glycerol; palmitoyl-CoA + H2O -> palmitic acid + CoA
Inhibitors (-): palmitoyl-CoA
Source tissue: small intestine epithelium
Subunits: x * 60000-75000, SDS-PAGE
Purification: partial

Ikeda, Y.; Okamura, K.; Fujii, S. Purification and characterization of rat liver microsomal monoacylglycerol lipase in comparison to the other esterases (1977), Biochim. Biophys. Acta, 488, 128-139.
Organisms: Rattus norvegicus
Substrates and products: 1-monomyristoylglycerol + H2O -> myristic acid + glycerol; 1-monopalmitoylglycerol + H2O -> palmitic acid + glycerol; 2-monomyristoylglycerol + H2O -> myristic acid + glycerol; 2-monoolein + H2O -> ?; 2-monopalmitoylglycerol + H2O -> palmitic acid + glycerol; methyl butyrate + H2O -> methanol + butanoate; tributyrylglycerol + H2O -> ?
Inhibitors (-): diisopropyl fluorophosphate; NaF
KM: 0.12 mM for 1-monomyristoylglycerol; 0.2 mM for 2-monomyristoylglycerol; 0.49 mM for sn-2-monooleoylglycerol; 0.51 mM for 1-monooleoylglycerol; 40 mM for Tributyrylglycerol; 200 mM for methyl butyrate
Localisation: microsome
Source tissue: liver
Subunits: monomer (1 * 62000, SDS-PAGE)
Molecular weight: 62000 Da (1 * 62000, SDS-PAGE); 63000 Da (gel filtration)
pH optimum: 8.5
Storage: 0°C, stable for 2 weeks

Farooqui, A.A.; Anderson, D.K.; Horrocks, L.A. Effect of glutamate and its analogs on diacylglycerol and monoacylglycerol lipase activities of neuron-enriched cultures (1993), Brain Res., 604, 180-184.
Organisms: Mus musculus
Activators (+): glutamate (stimulates activity); NMDA (stimulates activity)
Source tissue: spinal cord (neuron enriched cultures from fetal spinal cord)

Yoneda, K.; Nishimura, T.; Katunuma, N.; Imamura, S.; Nitta, K.; Tsuge, H. Crystallization and preliminary X-ray crystallographic studies of monoacylglycerol lipase of the moderately thermophilic Bacillus sp. H-257 (2002), Acta Crystallogr. Sect. D, 58, 1232-1233.
Organisms: Bacillus subtilis, Bacillus subtilis H-257
Substrates and products: hydrolyzes monoacylglycerols but not di- or triacylglycerols [Bacillus subtilis, Bacillus subtilis H-257]
Crystal structure: hanging drop vapor diffusion method, benzamidine is essential for crystallization [Bacillus subtilis]
Names used: MGLP [Bacillus subtilis]

Saario, S.M.; Savinainen, J.R.; Laitinen, J.T.; Jarvinen, T.; Niemi, R. Monoglyceride lipase-like enzymatic activity is responsible for hydrolysis of 2-arachidonoylglycerol in rat cerebellar membranes (2004), Biochem. Pharmacol., 67, 1381-1387.
Organisms: Rattus norvegicus
Substrates and products: 1(3)-arachidonoylglycerol + H2O -> ? + glycerol; 2-arachidonoylglycerol + H2O -> arachidonic acid + glycerol
Inhibitors (-): arachidonoyl trifluoromethylketone (50% inhibition at 0.066 mM); hexadecylsufonyl fluoride (50% inhibition at 0.000241 mM); methyl arachidonyl fluorophosphonate (50% inhibition at 0.0000022 mM); phenylmethylsulfonyl fluoride (50% inhibition at 0.155 mM)
Specific activity: 0.0298 µmol/min/mg (with 1(3)-arachidonoylglycerol as substrate); 0.0318 µmol/min/mg (with 2-arachidonoylglycerol as substrate)
Localisation: membrane
Source tissue: brain

Monteiro, J.B.; Nascimento, M.G.; Ninow, J.L. Lipase-catalyzed synthesis of monoacylglycerol in a homogeneous system (2003), Biotechnol. Lett., 25, 641-644.
Organisms: Rhizomucor miehei
Substrates and products: lauric acid + glycerol -> monolauroyl glycerol + H2O (catalyzes the esterification of lauric acid and glycerol in a homogeneous system, minimal amounts of dilaurin are also synthesized)
Names used: lipozyme IM

Dinh, T.P.; Freund, T.F.; Piomelli, D. A role for monoglyceride lipase in 2-arachidonoylglycerol inactivation (2002), Chem. Phys. Lipids, 121, 149-158.
Organisms: Rattus norvegicus
Substrates and products: 2-arachidonoylglycerol + H2O -> arachidonic acid + glycerol; 2-monooleoylglycerol + H2O <=> oleic acid + glycerol
Inhibitors (-): arachidonoyl trifluoromethylketone (50% inhibition at 0.0025 mM); hexadecylsufonyl fluoride (50% inhibition at 0.0062 mM); methyl arachidonyl fluorophosphonate (50% inhibition at 0.0008 mM)
Localisation: cytosol (after expression in HeLa cells); plasma membrane (after expression in HeLa cells)
Source tissue: brain; cerebellum; cerebral cortex; hippocampus; thalamus
Molecular weight: 33370 Da (calculated from amino acid sequence); 35000 Da (two isoforms of 35000 Da and 37000 Da, SDS-PAGE); 37000 Da (two isoforms of 35000 Da and 37000 Da, SDS-PAGE)
Cloning: expressed in COS-7 and HeLa cells

Eggert, T.; Pencreac'h, G.; Douchet, I.; Verger, R.; Jaeger, K.E. A novel extracellular esterase from Bacillus subtilis and its conversion to a monoacylglycerol hydrolase (2000), Eur. J. Biochem., 267, 6459-6469.
Organisms: Bacillus subtilis
Protein: estB (Q79F14)
Substrates and products: 4-nitrophenyl caprate + H2O -> 4-nitrophenol + capric acid; 4-nitrophenyl octanoate + H2O -> 4-nitrophenol + octanoate; 4-nitrophenyl-caproate + H2O -> 4-nitrophenol + caproic acid; 4-nitrophenyl-laurate + H2O -> 4-nitrophenol + lauric acid; 4-nitrophenyl-myristate + H2O -> 4-nitrophenol + myristic acid; 4-nitrophenyl-palmitate + H2O -> 4-nitrophenol + palmitic acid; 4-nitrophenyl-stearate + H2O -> 4-nitrophenol + stearic acid; preferentially hydrolyzes triacylglycerol-esters and 4-nitrophenyl-esters of fatty acids with short chain lengths up to 10 carbon atoms, no hydrolysis of triolein
Specific activity: 200 µmol/min/mg
Variants: A76G (reduced thermostability, increased stability at pH 5-7, substitution converts the esterase into a monoacylglycerol hydrolase)
Molecular weight: 19490 Da (calculated from amino acid sequence); 20500 Da (SDS-PAGE)
Thermal stability: 45 °C (wild-type enzyme is stable, A76G mutant loses 50% activity after 8 min)
Names used: LipB

Imamura, S.; Kitaura, S. Purification and characterization of a monoacylglycerol lipase from the moderately thermophilic Bacillus sp. H-257 (2000), J. Biochem., 127, 419-425.
Organisms: Bacillus sp. (in: Bacteria), Bacillus sp. (in: Bacteria) H-257
Substrates and products: 1-monolauroylglycerol + H2O -> lauric acid + glycerol (best substrate) [Bacillus sp. (in: Bacteria), Bacillus sp. (in: Bacteria) H-257]; 1-monooleoylglycerol + H2O -> oleic acid + glycerol [Bacillus sp. (in: Bacteria), Bacillus sp. (in: Bacteria) H-257]; 2-monooleoylglycerol + H2O -> oleic acid + glycerol [Bacillus sp. (in: Bacteria), Bacillus sp. (in: Bacteria) H-257]; monolinoleoylglycerol + H2O -> linoic acid + glycerol [Bacillus sp. (in: Bacteria), Bacillus sp. (in: Bacteria) H-257]; monomyristoylglycerol + H2O -> myristic acid + glycerol [Bacillus sp. (in: Bacteria)]; monostearoylglycerol + H2O -> stearic acid + glycerol [Bacillus sp. (in: Bacteria), Bacillus sp. (in: Bacteria) H-257]
Inhibitors (-): deoxycholate (17% inhibition at 5 mM) [Bacillus sp. (in: Bacteria)]; Triton X-100 (10% inhibition at 0.25%) [Bacillus sp. (in: Bacteria)]
KM: 0.059 mM for 2-monooleoylglycerol (pH 7.3, 37°C) [Bacillus sp. (in: Bacteria)]; 0.083 mM for 1-monooleoylglycerol (pH 7.3, 37°C) [Bacillus sp. (in: Bacteria)]; 0.14 mM for 1-monolauroylglycerol (pH 7.3, 37°C) [Bacillus sp. (in: Bacteria)]
Specific activity: 121.1 µmol/min/mg [Bacillus sp. (in: Bacteria)]
pH optimum: 6-8 [Bacillus sp. (in: Bacteria)]
Temperature optimum: 75 °C [Bacillus sp. (in: Bacteria)]
pI: 4.7-4.8 (isoelectric focusing, pH gradient 3.5-10) [Bacillus sp. (in: Bacteria)]
Thermal stability: 60 °C (stable for 10 min) [Bacillus sp. (in: Bacteria)]

Kitaura, S.; Suzuki, K.; Imamura, S. Monoacylglycerol lipase from moderately thermophilic Bacillus sp. strain H-257: molecular cloning, sequencing, and expression in Escherichia coli of the gene (2001), J. Biochem., 129, 397-402.
Organisms: Bacillus sp. (in: Bacteria), Bacillus sp. (in: Bacteria) H-257
Protein: P82597 (H-257) [Bacillus sp. (in: Bacteria), Bacillus sp. (in: Bacteria) H-257]
Substrates and products: 1-monocapryloylglycerol + H2O -> caprylic acid + glycerol (best substrate) [Bacillus sp. (in: Bacteria), Bacillus sp. (in: Bacteria) H-257]; 1-monolauroylglycerol + H2O -> lauric acid + glycerol (good substrate) [Bacillus sp. (in: Bacteria), Bacillus sp. (in: Bacteria) H-257]; 1-monolinoleoylycerol + H2O -> linoleic acid + glycerol [Bacillus sp. (in: Bacteria)]; 1-monomyristoylglycerol + H2O -> myristic acid + glycerol (good substrate) [Bacillus sp. (in: Bacteria), Bacillus sp. (in: Bacteria) H-257]; 1-monooleoylglycerol + H2O -> oleic acid + glycerol [Bacillus sp. (in: Bacteria), Bacillus sp. (in: Bacteria) H-257]; 1-monopalmitoylglycerol + H2O -> palmitic acid + glycerol [Bacillus sp. (in: Bacteria), Bacillus sp. (in: Bacteria) H-257]; 1-monostearoylglycerol + H2O -> stearic acid + glycerol [Bacillus sp. (in: Bacteria)]; 4-nitrophenyl butyrate + H2O -> 4-nitrophenol + butyric acid [Bacillus sp. (in: Bacteria)]; 4-nitrophenyl caprylate + H2O -> 4-nitrophenol + caprylic acid [Bacillus sp. (in: Bacteria)]
Molecular weight: 27400 Da (calculated from amino acid sequence) [Bacillus sp. (in: Bacteria)]; 28000 Da (SDS-PAGE) [Bacillus sp. (in: Bacteria)]
pH optimum: 6-8 [Bacillus sp. (in: Bacteria)]
Temperature optimum: 75 °C [Bacillus sp. (in: Bacteria)]
pI: 4.7-4.8 (isoelectric focusing) [Bacillus sp. (in: Bacteria)]
Thermal stability: 60 °C (stable below) [Bacillus sp. (in: Bacteria)]
Cloning: expressed in Escherichia coli [Bacillus sp. (in: Bacteria)]
Names used: MGLP [Bacillus sp. (in: Bacteria)]

Ito, M.; Tchoua, U.; Okamoto, M.; Tojo, H. Purification and properties of a phospholipase A2/lipase preferring phosphatidic acid, bis(monoacylglycerol) phosphate, and monoacylglycerol from rat testis (2002), J. Biol. Chem., 277, 43674-43681.
Organisms: Rattus norvegicus
Substrates and products: bis(monoacylclycerol) phosphate + H2O -> ? (at pH 5.5); lysobisphosphatidic acid + H2O -> ? (at pH 5.5); monoarachidonoylglycerol + H2O -> arachidonic acid + glycerol; monolinoleoylglycerol + H2O -> linoic acid + glycerol; monooleoylglycerol + H2O -> oleic acid + glycerol; monostearoylglycerol + H2O -> stearic acid + glycerol; enzyme exhibits both phosphatidic acid-preferring phospholipase A2 and monoacylglycerol lipase activities with a modest specificity towards unsaturated acyl chains, veryl low di- and triaclyglycerol lipase activity
Inhibitors (-): (4-amidinophenyl) methanesulfonyl fluoride (i.e. APMSF, inhibits at 0.5 mM); methyl arachidonyl fluorophosphonate (i.e. MAFP, inhibits at 0.05 mM)
Specific activity: 8.21 µmol/min/mg
Source tissue: testis
pH optimum: 5.5 (phospholipase A2 activity); 8 (lipase activity)

Sakiyama, T.; Yoshimi, T.; Miyake, A.; Umeoka, M.; Tanaka, A.; Ozaki, S.; Nakanishi, K. Purification and characterization of a monoacylglycerol lipase from Pseudomonas sp. LP7315 (2001), J. Biosci. Bioeng., 91, 27-32.
Organisms: Pseudomonas sp., Pseudomonas sp. LP7315
Substrates and products: 1-monolinoleoylglycerol + H2O -> linolic acid + glycerol [Pseudomonas sp.]; 1-monomyristoylglycerol + H2O <=> myristic acid + glycerol (best substrate) [Pseudomonas sp., Pseudomonas sp. LP7315]; 1-monooleoylglycerol + H2O -> oleic acid + glycerol [Pseudomonas sp., Pseudomonas sp. LP7315]; 1-monopalmitoylglycerol + H2O <=> palmitic acid + glycerol [Pseudomonas sp., Pseudomonas sp. LP7315]; 4-nitrophenyllaurate + H2O <=> 4-nitrophenol + lauric acid [Pseudomonas sp., Pseudomonas sp. LP7315]; enzyme also catalyzes monoglyceride synthesis in a solvent-free two-phase system, in which fatty acid droplets are dispersed in the glycerol phase with a low water content, enzyme does not hydrolyze di- and triglycerides [Pseudomonas sp., Pseudomonas sp. LP7315]
Specific activity: 109 µmol/min/mg [Pseudomonas sp.]
Molecular weight: 59000 Da (SDS-PAGE) [Pseudomonas sp.]
pH optimum: 8 [Pseudomonas sp.]
Temperature optimum: 70 °C [Pseudomonas sp.]
Thermal stability: 65 °C (stable for 1h) [Pseudomonas sp.]; 70 °C (80% activity after 1h) [Pseudomonas sp.]

Sakiyama, T.; Yoshimi, T.; Tanaka, A.; Ozaki, S.; Nakanishi, K. Analysis of monoglyceride synthetic reaction in a solvent-free two-phase system catalyzed by a monoacylglycerol lipase from Pseudomonas sp. LP7315 (2001), J. Biosci. Bioeng., 91, 88-90.
Organisms: Pseudomonas sp., Pseudomonas sp. LP7315
Reaction and mechanism: CnHmCO-C3O3H7 + H2O = CnHmCO2H + glycerol (mechanism) [Pseudomonas sp.]
Substrates and products: 4-nitrophenyllaurate + H2O -> 4-nitrophenol + lauric acid [Pseudomonas sp., Pseudomonas sp. LP7315]

Dinh, T.P.; Carpenter, D.; Leslie, F.M.; Freund, T.F.; Katona, I.; Sensi, S.L.; Kathuria, S.; Piomelli, D. Brain monoglyceride lipase participating in endocannabinoid inactivation (2002), Proc. Natl. Acad. Sci. USA, 99, 10819-10824.
Organisms: Rattus norvegicus
Protein: Mgll (Q8R431)
Substrates and products: 2-arachidonoylglycerol + H2O -> arachidonic acid + glycerol; 2-monooleoylglycerol + H2O <=> oleic acid + glycerol; enzyme does not hydrolyze palmitoylethanolamine, enzyme preferentially hydrolyzes 2-monoglycerides
Inhibitors (-): arachidonoyl trifluoromethylketone (50% inhibition at 0.0025 mM); hexadecylsufonyl fluoride (50% inhibition at 0.0062 mM); methyl arachidonyl fluorophosphonate (50% inhibition at 0.0008 mM)
Source tissue: brain; cerebellum; cerebral cortex; hippocampus; thalamus
Molecular weight: 33370 Da (calculated from amino acid sequence); 35000 Da (two closely related isoforms of 35000 Da and 37000 Da, SDS-PAGE); 37000 Da (two closely related isoforms of 35000 Da and 37000 Da, SDS-PAGE)

Karlsson, M.; Tornqvist, H.; Holm, C. Expression, purification, and characterization of histidine-tagged mouse monoglyceride lipase from baculovirus-infected insect cells (2000), Protein Expr. Purif., 18, 286-292.
Organisms: Mus musculus
Substrates and products: 1-monooleoylglycerol + H2O -> oleic acid + glycerol
KM: 0.3 mM for 1-monooleoylglycerol (pH 7, 22°C)
Specific activity: 360 µmol/min/mg

Vandevoorde, S.; Saha, B.; Mahadevan, A.; Razdan, R.K.; Pertwee, R.G.; Martin, B.R.; Fowler, C.J. Influence of the degree of unsaturation of the acyl side chain upon the interaction of analogues of 1-arachidonoylglycerol with monoacylglycerol lipase and fatty acid amide hydrolase (2005), Biochem. Biophys. Res. Commun., 337, 104-109.
Organisms: Rattus norvegicus
Protein: Sprague-Dawley rats
Substrates and products: 2-oleoylglycerol + H2O -> oleic acid + glycerol
Inhibitors (-): 1-arachidin (11% inhibition of the membraneous enzyme at 0.1 mM, 19% inhibition of the cytosolic enzyme at 0.1 mM); 1-arachidonoylglycerol (IC50 value for the membraneous enzyme is 0.0095 mM, for the cytosolic enzyme 0.0071 mM, complete inhibition is possible); 1-myristin (IC50 value for the membraneous and the cytosolic enzyme is 0.032 mM, complete inhibition is possible); 1-palmitin (44% inhibition of the membraneous enzyme at 0.1 mM, 38% inhibition of the cytosolic enzyme at 0.1 mM); 2,3-dihydroxypropyl (11Z)-icos-11-enoate (i.e. O-4066, IC50 value for the membraneous enzyme is 0.026 mM, for the cytosolic enzyme 0.019 mM, complete inhibition of the membraneous enzyme is possible, maximal inhibition of the cytosolic enzyme of 79%); 2,3-dihydroxypropyl (11Z,14Z)-icosa-11,14-dienoate (i.e. O-3907, IC50 value for the membraneous enzyme is 0.016 mM, for the cytosolic enzyme 0.0051 mM, complete inhibition is possible); 2,3-dihydroxypropyl (4Z,7Z,10Z,13Z)-17-ethylcycloheptadeca-4,7,10,13-tetraene-1-carboxylate (i.e. O-1428, IC50 value for the membraneous enzyme is 0.071 mM, for the cytosolic enzyme 0.015 mM, complete inhibition is possible); 2,3-dihydroxypropyl (5Z)-icos-5-enoate (i.e. 3908, IC50 value for the membraneous enzyme is 0.056 mM, for the cytosolic enzyme 0.021 mM, complete inhibition of the membraneous enzyme is possible, maximal inhibition of the cytosolic enzyme of 65%); 2,3-dihydroxypropyl (5Z,8Z,11Z)-2-ethylcycloheptadeca-5,8,11-triene-1-carboxylate (i.e. O-3973, IC50 value for the membraneous enzyme is 0.0083 mM, for the cytosolic enzyme 0.0042 mM, complete inhibition is possible); 2,3-dihydroxypropyl (5Z,8Z,11Z,14Z,17Z)-icosa-5,8,11,14,17-pentaenoate (i.e. O-3832, IC50 value for the membraneous enzyme is 0.017 mM, for the cytosolic enzyme 0.0082 mM, complete inhibition is possible); 2,3-dihydroxypropyl (6Z,9Z,12Z,15Z)-cyclohenicosa-6,9,12,15-tetraene-1-carboxylate (IC50 value for the membraneous enzyme is 0.0051 mM, for the cytosolic enzyme 0.0058 mM, complete inhibition is possible); 2,3-dihydroxypropyl (7Z,10Z,13Z,16Z)-docosa-7,10,13,16-tetraenoate (IC50 value for the membraneous enzyme is 0.011 mM, for the cytosolic enzyme 0.0045 mM, complete inhibition is possible); 2,3-dihydroxypropyl (8Z,11Z,14Z)-icosa-8,11,14-trienoate (i.e. 3846, IC50 value for the membraneous enzyme is 0.073 mM, for the cytosolic enzyme 0.0075 mM, complete inhibition is possible); inhibitory potency of different 1-arachidonic acid analogues, the chain length of the fatty acid is important for affinity and inhibition, while methylations of the fatty acids do not influence the inhibitory potency, overview
IC50: 0.0051 mM for 2,3-dihydroxypropyl (6Z,9Z,12Z,15Z)-cyclohenicosa-6,9,12,15-tetraene-1-carboxylate (IC50 value for the membraneous enzyme is 0.0051 mM, for the cytosolic enzyme 0.0058 mM, complete inhibition is possible); 0.0083 mM for 2,3-dihydroxypropyl (5Z,8Z,11Z)-2-ethylcycloheptadeca-5,8,11-triene-1-carboxylate (i.e. O-3973, IC50 value for the membraneous enzyme is 0.0083 mM, for the cytosolic enzyme 0.0042 mM, complete inhibition is possible); 0.0095 mM for 1-arachidonoylglycerol (IC50 value for the membraneous enzyme is 0.0095 mM, for the cytosolic enzyme 0.0071 mM, complete inhibition is possible); 0.011 mM for 2,3-dihydroxypropyl (7Z,10Z,13Z,16Z)-docosa-7,10,13,16-tetraenoate (IC50 value for the membraneous enzyme is 0.011 mM, for the cytosolic enzyme 0.0045 mM, complete inhibition is possible); 0.016 mM for 2,3-dihydroxypropyl (11Z,14Z)-icosa-11,14-dienoate (i.e. O-3907, IC50 value for the membraneous enzyme is 0.016 mM, for the cytosolic enzyme 0.0051 mM, complete inhibition is possible); 0.017 mM for 2,3-dihydroxypropyl (5Z,8Z,11Z,14Z,17Z)-icosa-5,8,11,14,17-pentaenoate (i.e. O-3832, IC50 value for the membraneous enzyme is 0.017 mM, for the cytosolic enzyme 0.0082 mM, complete inhibition is possible); 0.026 mM for 2,3-dihydroxypropyl (11Z)-icos-11-enoate (i.e. O-4066, IC50 value for the membraneous enzyme is 0.026 mM, for the cytosolic enzyme 0.019 mM, complete inhibition of the membraneous enzyme is possible, maximal inhibition of the cytosolic enzyme of 79%); 0.032 mM for 1-myristin (IC50 value for the membraneous and the cytosolic enzyme is 0.032 mM, complete inhibition is possible); 0.056 mM for 2,3-dihydroxypropyl (5Z)-icos-5-enoate (i.e. 3908, IC50 value for the membraneous enzyme is 0.056 mM, for the cytosolic enzyme 0.021 mM, complete inhibition of the membraneous enzyme is possible, maximal inhibition of the cytosolic enzyme of 65%); 0.071 mM for 2,3-dihydroxypropyl (4Z,7Z,10Z,13Z)-17-ethylcycloheptadeca-4,7,10,13-tetraene-1-carboxylate (i.e. O-1428, IC50 value for the membraneous enzyme is 0.071 mM, for the cytosolic enzyme 0.015 mM, complete inhibition is possible); 0.073 mM for 2,3-dihydroxypropyl (8Z,11Z,14Z)-icosa-8,11,14-trienoate (i.e. 3846, IC50 value for the membraneous enzyme is 0.073 mM, for the cytosolic enzyme 0.0075 mM, complete inhibition is possible)
Localisation: cytosol; membrane (bound)
Source tissue: brain
pH optimum: 7.2 (assay at)
Temperature optimum: 37 °C (assay at)
Names used: MAGL; MAGL-cy; MAGL-m; monoacylglycerol lipase

Ghafouri, N.; Tiger, G.; Razdan, R.K.; Mahadevan, A.; Pertwee, R.G.; Martin, B.R.; Fowler, C.J. Inhibition of monoacylglycerol lipase and fatty acid amide hydrolase by analogues of 2-arachidonoylglycerol (2004), Br. J. Pharmacol., 143, 774-784.
Organisms: Rattus norvegicus
Protein: adult Sprague-Dawley rats
Natural substrates and products: 2-oleoylglycerol + H2O -> oleic acid + glycerol
Activators (+): ethanol (activates 1.5fold at 5% v/v)
Inhibitors (-): (5Z,8Z,11Z,14Z)-eicosantetraenoic acid 3-thienyl methyl ester (i.e. CAY-10402, 14% inhibition at 0.1 mM); 1-(20-cyano-16,16-dimethyl-eicosa-5,8,11,14-tetraenoyl)glycerol (i.e. O-223); 1-(20-hydroxy-16,16-dimethyl-eicosa-5,8,11,14-tetraenoyl)glycerol (i.e. O-224); 1-arachidonoylglycerol (inhibits the hydrolysis of cytosolic 2-oleoylglycerol, IC50 value is 0.017 mM, the affinity for the enzyme is highest with an arachidonyl side chain and decreases to fatty acids of shorter chain length); 1-nor-arachidonoyl-3-(2'3-dihydroxypropyl) urea (i.e. O-1502, 39% inhibition at 0.1 mM); 2-arachidonoylglycerol (inhibits the hydrolysis of cytosolic 2-oleoylglycerol, IC50 value is 0.013 mM, the affinity for the enzyme is highest with an arachidonyl side chain and decreases to fatty acids of shorter chain length); alpha-methyl-1-arachidonoylglycerol (IC50 value is 0.011 mM); arachidonic acid (IC50 value is 0.078 mM); arachidonoyl glycine (42% inhibition at 0.1 mM); arachidonoyl serinol (IC50 value is 0.073 mM); arachidonoyl trifluoromethylketone (the affinity for the enzyme is highest with an arachidonyl side chain and decreases to fatty acids of shorter chain length); noladin ether (IC50 value is 0.036 mM)
IC50: 0.011 mM for alpha-methyl-1-arachidonoylglycerol (IC50 value is 0.011 mM); 0.013 mM for 2-arachidonoylglycerol (inhibits the hydrolysis of cytosolic 2-oleoylglycerol, IC50 value is 0.013 mM, the affinity for the enzyme is highest with an arachidonyl side chain and decreases to fatty acids of shorter chain length); 0.017 mM for 1-arachidonoylglycerol (inhibits the hydrolysis of cytosolic 2-oleoylglycerol, IC50 value is 0.017 mM, the affinity for the enzyme is highest with an arachidonyl side chain and decreases to fatty acids of shorter chain length); 0.036 mM for noladin ether (IC50 value is 0.036 mM); 0.073 mM for arachidonoyl serinol (IC50 value is 0.073 mM); 0.078 mM for arachidonic acid (IC50 value is 0.078 mM)
KM: 0.0022 mM for 2-oleoylglycerol (pH 7.2, 37°C, cytosolic fraction)
Specific activity: 2.04 µmol/min/mg (cytosolic fraction)
Localisation: cytosol
Source tissue: cerebellum
pH optimum: 7.2 (assay at)
Temperature optimum: 37 °C (assay at)
Names used: MAGL; monoacylglycerol lipase

Vandevoorde, S.; Fowler, C.J. Inhibition of fatty acid amide hydrolase and monoacylglycerol lipase by the anandamide uptake inhibitor VDM11: evidence that VDM11 acts as an FAAH substrate (2005), Br. J. Pharmacol., 145, 885-893.
Organisms: Rattus norvegicus, Rattus norvegicus Sprague-Dawley
Protein: Sprague-Dawley rats [Rattus norvegicus]
Natural substrates and products: 2-arachidonoylglycerol + H2O -> arachidonic acid + glycerol [Rattus norvegicus, Rattus norvegicus Sprague-Dawley]; 2-oleoylglycerol + H2O -> oleic acid + glycerol [Rattus norvegicus, Rattus norvegicus Sprague-Dawley]
Inhibitors (-): no inhibition by URB597, bovine serum albumin decreases the inhibitory effect of arachidonoyl-based compounds, e.g. VDM11 [Rattus norvegicus]; N-(4-hydroxy-2-methylphenyl)arachidonylamide (i.e. VDM11, an anandamide uptake inhibitor, substrate of fatty acid amide hydrolase, EC 3.5.1.4, IC50 is 0.021 mM) [Rattus norvegicus]; N-(4-hydroxyphenyl)arachidonylamide (i.e. AM404, an anandamide uptake inhibitor, substrate of fatty acid amide hydrolase, EC 3.5.1.4, IC50 is 0.020 mM) [Rattus norvegicus]
IC50: 0.02 mM for N-(4-hydroxyphenyl)arachidonylamide (i.e. AM404, an anandamide uptake inhibitor, substrate of fatty acid amide hydrolase, EC 3.5.1.4, IC50 is 0.020 mM) [Rattus norvegicus]; 0.021 mM for N-(4-hydroxy-2-methylphenyl)arachidonylamide (i.e. VDM11, an anandamide uptake inhibitor, substrate of fatty acid amide hydrolase, EC 3.5.1.4, IC50 is 0.021 mM) [Rattus norvegicus]
Localisation: cytosol [Rattus norvegicus]; membrane [Rattus norvegicus]
Source tissue: brain [Rattus norvegicus]; cerebellum [Rattus norvegicus]
pH optimum: 7.2 (assay at) [Rattus norvegicus]
Temperature optimum: 37 °C (assay at) [Rattus norvegicus]
Names used: MAGL [Rattus norvegicus]; monoacylglycerol lipase [Rattus norvegicus]